DECR1 (Homo sapiens): relations recorded in Recon X
Pathway Commons derived these pairs by rule from the database's reactions. Any PMIDs belong to those reactions, and may not test the pair.

DECR1 catalyses a step that follows the step catalysed by ACADM [PMID 7818482, 15337167]; ACADVL [PMID 7818482]; ACOX1 [PMID 11356170]; ECH1 [PMID 7775433, 10407780]; ECHS1 [PMID 11356170]; ECI1 [PMID 7775433, 10407780]; ECI2 [PMID 7775433, 10407780]; HADHB [PMID 11356170]; TUBA8 [PMID 7775433, 10407780, 11356170].
DECR1 catalyses a step that precedes the step catalysed by ECH1 [PMID 7775433, 10407780]; ECHS1 [PMID 11356170]; ECI1 [PMID 7775433, 7818482, 10407780]; ECI2 [PMID 7775433, 10407780]; HADHB [PMID 11356170]; TUBA8 [PMID 7775433, 10407780, 11356170].